iLB1027_lipid: Amino acid metabolism: Phenylalanine, Tyrosine, Tryptophan biosynthesis
Organism: Phaeodactylum tricornutum CCAP 1055/1
21 reactions and 20 genes.

1. Anthranilate phosphoribosyltransferase, EC 2.4.2.18
   Anthranilate + 5-Phospho-alpha-D-ribose 1-diphosphate → Diphosphate + N-(5-Phospho-D-ribosyl)anthranilate  (cytosol)
   Genes: PHATRDRAFT_14230 or PHATRDRAFT_28937

2. Phosphoribosylanthranilate isomerase (irreversible), EC 5.3.1.24
   N-(5-Phospho-D-ribosyl)anthranilate ⇌ 1-(2-Carboxyphenylamino)-1-deoxy-D-ribulose 5-phosphate  (cytosol)
   Genes: Phatr3_EG02372

3. Indole-3-glycerol-phosphate synthase, EC 4.1.1.48
   1-(2-Carboxyphenylamino)-1-deoxy-D-ribulose 5-phosphate + H+ ⇌ C'-(3-Indolyl)-glycerol 3-phosphate + CO2 + H2O  (cytosol)
   Genes: PHATRDRAFT_35057

4. Tryptophan synthase (indoleglycerol phosphate), EC 4.2.1.20
   C'-(3-Indolyl)-glycerol 3-phosphate + L-Serine → Glyceraldehyde 3-phosphate + H2O + L-Tryptophan  (cytosol)
   Genes: PHATRDRAFT_41702

5. Tryptophan synthase (indoleglycerol phosphate), EC 4.1.2.8, 4.2.1.20
   C'-(3-Indolyl)-glycerol 3-phosphate → Glyceraldehyde 3-phosphate + Indole  (cytosol)
   Genes: PHATRDRAFT_41702

6. Tryptophan synthase (indole), EC 4.2.1.122, 4.2.1.20
   Indole + L-Serine → H2O + L-Tryptophan  (cytosol)
   Genes: PHATRDRAFT_41702

7. 3-deoxy-7-phosphoheptulonate synthase, EC 2.5.1.54
   D-Erythrose 4-phosphate + H2O + Phosphoenolpyruvate → 2-Dehydro-3-deoxy-D-arabino-heptonate 7-phosphate + Phosphate  (chloroplast)
   Genes: AroA [PHATRDRAFT_24353]

8. 3-dehydroquinate synthase, EC 4.2.3.4
   2-Dehydro-3-deoxy-D-arabino-heptonate 7-phosphate → 3-Dehydroquinate + Phosphate  (chloroplast)
   Genes: AroB [PHATRDRAFT_20809] or PHATRDRAFT_8772

9. 3-deydroquinate dehydratase, EC 4.2.1.10
   3-Dehydroquinate → 3-Dehydroshikimate + H2O  (chloroplast)
   Genes: PHATRDRAFT_7664

10. Shikimate dehydrogenase, EC 1.1.1.25, 1.1.1.282
   3-Dehydroshikimate + H+ + NADPH ⇌ NADP+ + Shikimate  (chloroplast)
   Genes: PHATRDRAFT_7664

11. Shikimate kinase, EC 2.7.1.71
   ATP + Shikimate → ADP + H+ + Shikimate 5-phosphate  (chloroplast)
   Genes: PHATRDRAFT_6807

12. 3-phosphoshikimate 1-carboxyvinyltransferase, EC 2.5.1.19
   Phosphoenolpyruvate + Shikimate 5-phosphate ⇌ 5-O-(1-Carboxyvinyl)-3-phosphoshikimate + Phosphate  (chloroplast)
   Genes: EPSPsy [PHATRDRAFT_18246]

13. Chorismate synthase, EC 4.2.3.5
   5-O-(1-Carboxyvinyl)-3-phosphoshikimate → Chorismate + Phosphate  (chloroplast)
   Genes: PHATRDRAFT_43429

14. Anthrnailate synthase, EC 4.1.3.27
   Chorismate + L-Glutamine ⇌ Anthranilate + L-Glutamate + H+ + Pyruvate  (chloroplast)
   Genes: PHATRDRAFT_17238

15. Chorismate mutase, EC 5.4.99.5
   Chorismate ⇌ Prephenate  (cytosol)
   Genes: PHATRDRAFT_43277 or PHATRDRAFT_draft417

16. Prephenate dehydratase, EC 4.2.1.91, 4.2.1.51
   H+ + Prephenate → CO2 + H2O + Phenylpyruvate  (cytosol)
   Genes: PHATRDRAFT_3267

17. Phenylalanine transaminase, EC 2.6.1.57, 2.6.1.5, 2.6.1.9, 2.6.1.1
   2-Oxoglutarate + L-Phenylalanine ⇌ L-Glutamate + Phenylpyruvate  (cytosol)
   Genes: PHATRDRAFT_51609

18. Prephenate dehydrogenase, EC 1.3.1.12
   NAD+ + Prephenate → 3-(4-Hydroxyphenyl)pyruvate + CO2 + NADH  (cytosol)

19. Aspartate---prephenate aminotransferase
   L-Aspartate + Prephenate ⇌ L-Arogenate + Oxaloacetate  (chloroplast)
   Genes: PHATRDRAFT_draft870

20. Arogenate dehydrogenase
   L-Arogenate + NADP+ → CO2 + NADPH + L-Tyrosine  (chloroplast)
   Genes: PHATRDRAFT_43288

21. Phenylalanine hydroxylase
   O2 + L-Phenylalanine + Tetrahydrobiopterin → 4a-Hydroxytetrahydrobiopterin + L-Tyrosine  (cytosol)
   Genes: PHATRDRAFT_13175